Reaction: S-methyl-5'-thioadenosine + N-(4-Coumaroyl)-L-homoserine lactone + H(+) + CoA = S-adenosyl-L-methionine + (E)-4-coumaroyl-CoA
Mass and charge balanced.
Compounds:
- S-methyl-5'-thioadenosine (MNXM1101977; chebi:17509), C11H15N5O3S, charge 0, SMILES CSC[C@H]1O[C@@H](N2C=NC3=C2N=CN=C3N)[C@H](O)[C@@H]1O
- N-(4-Coumaroyl)-L-homoserine lactone (MNXM1368183; keggC:C20677), C13H13NO4, charge 0, SMILES O=C(/C=C/C1=CC=C(O)C=C1)N[C@H]1CCOC1=O
- H(+) (MNXM1; mnx:PROTON), H, charge 1, SMILES [H+]
- CoA (MNXM727276; chebi:57287), C21H32N7O16P3S, charge -4, SMILES CC(C)(COP(=O)([O-])OP(=O)([O-])OC[C@H]1O[C@@H](N2C=NC3=C2N=CN=C3N)[C@H](O)[C@@H]1OP(=O)([O-])[O-])[C@@H](O)C(=O)NCCC(=O)NCCS
- S-adenosyl-L-methionine (MNXM1363767; chebi:59789), C15H23N6O5S, charge 1, SMILES C[S+](CC[C@H]([NH3+])C(=O)[O-])C[C@H]1O[C@@H](N2C=NC3=C2N=CN=C3N)[C@H](O)[C@@H]1O
- (E)-4-coumaroyl-CoA (MNXM1363816; chebi:85008), C30H38N7O18P3S, charge -4, SMILES CC(C)(COP(=O)([O-])OP(=O)([O-])OC[C@H]1O[C@@H](N2C=NC3=C2N=CN=C3N)[C@H](O)[C@@H]1OP(=O)([O-])[O-])[C@@H](O)C(=O)NCCC(=O)NCCSC(=O)/C=C/C1=CC=C(O)C=C1

The same reaction in each source database:
- KEGG: p-Coumaroyl-CoA + S-Adenosyl-L-methionine <=> CoA + 5'-Methylthioadenosine + N-(4-Coumaroyl)-L-homoserine lactone
- MetaCyc: S-adenosyl-L-methionine + (E)-4-coumaroyl-CoA => coenzyme A + S-methyl-5'-thioadenosine + N-4-coumaroyl-L-homoserine lactone + H+
- ModelSEED: S-Adenosyl-L-methionine + 4-Coumaroyl-CoA = CoA + H+ + 5-Methylthioadenosine + N-(4-Coumaroyl)-L-homoserine lactone

Names: 4-coumaroyl-CoA:S-adenosyl-L-methionine trans-4-coumaroyltranserase (lactone-forming, methylthioadenosine-releasing); 4-coumaroyl-homoserine lactone synthase
EC numbers: 2.3.1.229 (4-coumaroyl-homoserine lactone synthase)
Source identifiers: KEGG R10529, MetaCyc RXN-14719, ModelSEED rxn40305
MetaNetX MNXR196374
